Ubiquinone biosynthesis in Pasteurella multocida (strain Pm70)

Class: Cofactor biosynthesis

Member: 4-hydroxybenzoate octaprenyltransferase, gene ubiA (PM1751), UniProt P57970, EC 2.5.1.39
  all-trans-octaprenyl diphosphate + 4-hydroxybenzoate = 4-hydroxy-3-(all-trans-octaprenyl)benzoate + diphosphate [RHEA:27782]
  Cofactors: Mg(2+)
  Location: Cell inner membrane; Multi-pass membrane protein
  Evidence for the pathway: by sequence model
Member: Probable chorismate pyruvate-lyase, gene ubiC (PM0918), UniProt Q9CMB5, EC 4.1.3.40
  chorismate = 4-hydroxybenzoate + pyruvate [RHEA:16505]
  Location: Cytoplasm
  Evidence for the pathway: by sequence model
Member: 3-octaprenyl-4-hydroxybenzoate carboxy-lyase, gene ubiD (PM0218), UniProt Q9CP43, EC 4.1.1.98
  a 4-hydroxy-3-(all-trans-polyprenyl)benzoate + H(+) = a 2-(all-trans-polyprenyl)phenol + CO2 [RHEA:41680]
  Cofactors: prenylated FMN, Mn(2+)
  Location: Cell membrane; Peripheral membrane protein
  Evidence for the pathway: by sequence model
Member: Ubiquinone/menaquinone biosynthesis C-methyltransferase UbiE, gene ubiE (PM1686), UniProt Q9CKD6, EC 2.1.1.163, 2.1.1.201
  a 2-demethylmenaquinol + S-adenosyl-L-methionine = a menaquinol + S-adenosyl-L-homocysteine + H(+) [RHEA:42640]
  a 2-methoxy-6-(all-trans-polyprenyl)benzene-1,4-diol + S-adenosyl-L-methionine = a 5-methoxy-2-methyl-3-(all-trans-polyprenyl)benzene-1,4-diol + S-adenosyl-L-homocysteine + H(+) [RHEA:28286]
  Evidence for the pathway: by sequence model
Member: Ubiquinone biosynthesis O-methyltransferase, gene ubiG (PM0840), UniProt Q9CMI6, EC 2.1.1.222, 2.1.1.64
  a 3-demethylubiquinol + S-adenosyl-L-methionine = a ubiquinol + S-adenosyl-L-homocysteine + H(+) [RHEA:44380]
  a 3-(all-trans-polyprenyl)benzene-1,2-diol + S-adenosyl-L-methionine = a 2-methoxy-6-(all-trans-polyprenyl)phenol + S-adenosyl-L-homocysteine + H(+) [RHEA:31411]
  Evidence for the pathway: by sequence model
Regulator: Probable protein kinase UbiB, gene ubiB (PM1688), UniProt Q9CKD4, EC 2.7.-.-
  Location: Cell inner membrane; Single-pass membrane protein
  Function: Is probably a protein kinase regulator of UbiI activity which is involved in aerobic coenzyme Q (ubiquinone) biosynthesis.
